Propolis
Cyprinus carpio, Comparative Toxicogenomics Database, MeSH D011429

Interactions in context:
- Propolis inhibits the reaction [Chromium results in decreased activity of CAT protein] (PMID 22052654)
